8-amino-7-oxononanoate synthase (bioF, UniProt P12998)

Organism: Escherichia coli K-12
EC: 2.3.1.47

Function
Involved in 8-amino-7-oxononanoate synthase activity. Catalyzes the decarboxylative condensation of pimeloyl- CoA and L-alanine to produce 8-amino-7-oxononanoate (AON), coenzyme A, and carbon dioxide.

Reactions catalysed
a pimeloyl-[acp] + L-Alanine => Carbon dioxide + a holo-[acyl-carrier protein] + 8-amino-7-oxononanoic acid
pimeloyl-CoA + L-Alanine => 8-amino-7-oxononanoic acid + Coenzyme A + Carbon dioxide

Reactions it takes part in
bioF => 8-amino-7-oxononanoate synthase